NGDN: innate immunity interactions
Curated in InnateDB. Organism: Homo sapiens.

- SUZ12 physically associates with NGDN (physical association). anti bait coimmunoprecipitation, epithelial cell, prostate gland, PMID 24457600